Flux-sum intensity in Z
The genome-scale metabolic network analysis of Zymomonas mobilis ZM4 explains physiological features and suggests ethanol and succinic acid production strategies. Kyung Yun Lee, et al. Microb Cell Fact. 2010;9:94-94. PMC3004842, F2

Central metabolism and analysis of flux-sum intensity in Z. mobilis. (A) Central metabolism, including ED Pathway and TCA cycle in Z. mobilis based on annotated genes. Reactions for utilizing pentose sugars in Z. mobilis are introduced and represented to blue lines. The red lines indicate the missing reactions in Z. mobilis. (B) Flux-sum intensity of selected metabolites, including cofactors, amino acids and others, in central metabolism for Z. mobilis and E. coli, respectively, for three carbon sources (i.e. glucose, fructose, and sucrose). Uptake rate of each carbon source is fixed to 10 mmol/gDCW/h, and reaction for oxygen uptaking was deleted to describe anaerobic condition in both organisms. NGAME (i.e. non-growth associated maintenance energy) value for both organisms was eliminated. Upper constraints (i.e. limit the flux on fumaric acid, acetic acid, malic acid, acetoin, and acetaldehyde production) in Z. mobilis metabolic model for regulating the flux more realistically are relieved. Results are normalized by maximum value of each metabolite. Darker color indicates stronger flux-sum intensity.

Text mining of the figure suggests these Homo sapiens genes: EDA, CIT, MAL, CS
